Pathway: L-histidine biosynthesis
Organism: Afipia carboxidovorans (strain ATCC 49405 / DSM 1227 / KCTC 32145 / OM5) (Oligotropha carboxidovorans)

Class: Amino-acid biosynthesis

Sub-pathway: L-histidine from 5-phospho-alpha-D-ribose 1-diphosphate
Step 1 of 9: ATP phosphoribosyltransferase, gene hisG (OCAR_7263), UniProt B6JIW1, EC 2.4.2.17
  1-(5-phospho-beta-D-ribosyl)-ATP + diphosphate = 5-phospho-alpha-D-ribose 1-diphosphate + ATP [RHEA:18473]
  Cofactors: Mg(2+)
  Regulation: Feedback inhibited by histidine.
  Location: Cytoplasm
  Evidence for the pathway: by sequence model
Step 4 of 9: 1-(5-phosphoribosyl)-5-[(5-phosphoribosylamino)methylideneamino] imidazole-4-carboxamide isomerase, gene hisA (OCAR_4398), UniProt B6JCG4, EC 5.3.1.16
  1-(5-phospho-beta-D-ribosyl)-5-[(5-phospho-beta-D-ribosylamino)methylideneamino]imidazole-4-carboxamide = 5-[(5-phospho-1-deoxy-D-ribulos-1-ylimino)methylamino]-1-(5-phospho-beta-D-ribosyl)imidazole-4-carboxamide [RHEA:15469]
  Location: Cytoplasm
  Evidence for the pathway: by sequence model
Step 5 of 9: Imidazole glycerol phosphate synthase subunit HisF, gene hisF (OCAR_4399), UniProt B6JCG5, EC 4.3.2.10
  5-[(5-phospho-1-deoxy-D-ribulos-1-ylimino)methylamino]-1-(5-phospho-beta-D-ribosyl)imidazole-4-carboxamide + L-glutamine = D-erythro-1-(imidazol-4-yl)glycerol 3-phosphate + 5-amino-1-(5-phospho-beta-D-ribosyl)imidazole-4-carboxamide + L-glutamate + H(+) [RHEA:24793]
  Location: Cytoplasm
  Function: IGPS catalyzes the conversion of PRFAR and glutamine to IGP, AICAR and glutamate. The HisF subunit catalyzes the cyclization activity that produces IGP and AICAR from PRFAR using the ammonia provided by the HisH subunit.
  Evidence for the pathway: by sequence model
Step 6 of 9: Imidazoleglycerol-phosphate dehydratase, gene hisB (OCAR_4395), UniProt B6JAL6, EC 4.2.1.19
  D-erythro-1-(imidazol-4-yl)glycerol 3-phosphate = 3-(imidazol-4-yl)-2-oxopropyl phosphate + H2O [RHEA:11040]
  Location: Cytoplasm
  Evidence for the pathway: by sequence model
